# Oprd1 (opioid receptor, delta 1)

Organism: Rattus norvegicus
Source: PhosphoSitePlus regulatory sites

Modified sites with a known effect (1):
- T161 phosphorylation: VKALDFRtPAKAKLI | domain 7tm_1 | function: molecular association, regulation; intracellular localization | protein binding: MOR-1 (induced) | note: regulates heat and inflammatory hypersensitivity , induces morphine tolerance; involved in morphine antinociceptive tolerance | PMID 19295160; 22466129

Protein type: GPCR, family 1; Membrane protein, integral; Membrane protein, multi-pass; Receptor, GPCR
UniProt: P33533
